Candidate Homo sapiens genes, from OCR of the figure and alias matching: PGM1, PGM2, FAS, ACD

Caption: Systematic engineering for the de novo biosynthesis of genistein and glycosylated derivatives. The black lines indicate the biosynthetic pathways of the two isoflavone glycosides. The outermost six modules demonstrate the strategies in this paper. They are represented sequentially as a regulation of fatty acid metabolic pathways, multicopy site integration of the naringenin pathway, heme supply, intracellular NADPH production, multicopy site integration of the genistein pathway, and UDPG supply (clockwise). Notes on abbreviations: E4P, erythrose-4-phosphate; PEP, phosphoenolpyruvate; L-Phe, L-phenylalanine; L-Tyr, L-tyrosine; AtPAL2, phenylalanine ammonialyase from Arabidopsis thaliana; CYB5, yeast native cytochrome b5; AtATR2, cytochrome P450 reductase from A. thaliana; AtC4H, cinnamic acid-4-hydroxylase from A. thaliana; FjTAL, transaldolase from Flavobacterium johnsoniae; Pc4CL, 4-coumarate-coenzyme A ligase from Petroselinum crispum; PhCHS, chalcone synthase from Petunia hybrida; MsCHI, chalcone isomerase from Medicago sativa; AtCPR, cytochrome P450 reductase from A. thaliana; GmIFS, isoflavone synthase from Glycine max; GmHID, 2-hydroxyisoflavanone dehydratase from G. max; GmUGT4, isoflavone-7-O-glucosyltransferase from G. max; PlUGT43, isoflavone-8-C-glucosyltransferase from Pueraria lobate; FAS1, β-subunit of yeast fatty acid synthetase; Suc-CoA, succinyl-CoA; 5-ALA, 5-aminolevulinic acid; HEM2, 5-aminolevulinic acid dehydratase; HEM3, 4-porphobilinogen deaminase; G-6-P, glucose-6-phosphate; STB5, yeast native transcriptional factor; ALD6, cytoplasmic NADP+-dependent aldehyde dehydrogenase; EcPntAB, membrane-bound transhydrogenase from E. coli; YEF1, ATP-NADH kinase; HIS, histidine; PGM1/2, phosphoglucomutase 1/2; UGP1, UDP-glucose pyrophosphorylase; UDP-glucose, uridine diphosphate-glucose
Paper: Systematic Engineering of Saccharomyces cerevisiae for the De Novo Biosynthesis of Genistein and Glycosylation Derivatives. Yongtong Wang, et al. J Fungi (Basel). 2024 Mar;10(3). PMC10970955, F1
Pathway figure: Systematic engineering for the de novo biosynthesis of genistein and glycosylated derivatives
